Tspan2 (MGI:MGI:1917997)
GO-CAM causal activity model. Organism: Mus musculus.

Annotated activities:
- Tspan2 acts causally upstream of or within myelination [PMID 24038504]
- Tspan2 acts causally upstream of or within axon development [PMID 24038504]
- Tspan2 acts causally upstream of or within oligodendrocyte differentiation [PMID 19139271]
- Tspan2 acts causally upstream of or within astrocyte development [PMID 24038504]
- Tspan2 acts causally upstream of or within microglia development [PMID 24038504]
- Tspan2 acts causally upstream of or within inflammatory response [PMID 24038504]
- Tspan2 has no recorded molecular function [GO_REF:0000015]
Other statements:
- Tspan2 (located in myelin sheath) [PMID 24038504]
- Tspan2 (located in plasma membrane (part of fibroblast)) [PMID 20215345]